Atopic dermatitis mechanism and therapies
Organism: Homo sapiens. WikiPathways WP5538.
Classified as: basophil; drug pathway; mast cell; atopic dermatitis; keratinocyte; eosinophil; sensory neuron; B cell; T-helper 2 cell; Langerhans cell; group 2 innate lymphoid cell; dendritic cell; epidermal cell; T follicular helper cell

Atopic dermatitis (AD), also known as atopic eczema, arises from a complex interplay of genetic susceptibility and environmental triggers that disrupt the skin barrier. This dysfunction is exacerbated by alterations in the skin microbiome—particularly a reduction in Staphylococcus epidermidis and an overgrowth of Staphylococcus aureus—which increase the skin's vulnerability to external allergens.

Keratinocytes, in response to this disruption, release epithelial-derived cytokines such as thymic stromal lymphopoietin (TSLP), interleukin (IL)-25, and IL-33. These cytokines promote type 2 immune responses by activating group 2 innate lymphoid cells (ILC2s), T helper 2 (Th2) cells, and T follicular helper 2 (Tfh2) cells. These lymphocytes, stimulated by activated Langerhans cells (LCs) and inflammatory dendritic epidermal cells (IDECs), subsequently secrete IL-4, IL-5, and IL-13.

IL-4 and IL-13 signal through type I (IL-4Rα / CD132) and type II (IL-4Rα / IL-13Rα1) receptors expressed on B cells, keratinocytes, and sensory neurons, activating the JAK-STAT signaling pathway. Tfh2 cells promote class switching to IgE in B cells, enhancing mast cell and basophil activation via FcεRI. Concurrently, IL-4 and IL-13 reduce the production of antimicrobial peptides (AMPs), such as human β-defensin 3, in keratinocytes, further impairing the skin’s defense.

Pruritus (itch) is driven by IL-4, IL-13, IL-31, IL-33, and TSLP, which stimulate sensory neurons and perpetuate the itch-scratch cycle. Type 2 cytokines also worsen dysbiosis of the skin microbiota, while IL-5 recruits eosinophils, fueling ongoing inflammation.

Several immunotherapeutic agents have been developed to target these pathways:

* Dupilumab (brand name Dupixent) blocks IL-4Rα, inhibiting both type I and type II receptor signaling.

* Tralokinumab (Adbry, Adtralza) neutralizes IL-13.

* Nemolizumab (Nemluvio) targets the IL-31 receptor to reduce itch.

* Upadacitinib (Rinvoq) and abrocitinib (Cibinqo) are oral selective JAK1 inhibitors.

* Baricitinib (Olumiant) inhibits both JAK1 and JAK2.

* Topically, ruxolitinib (Jakafi, Jakavi, Opzelura; a JAK1/2 inhibitor) and delgocitinib (Corectim, a pan-JAK inhibitor) are approved for the treatment of AD.

Inspired by Figure 2 in Song et al. (2022).

Steps of the pathway (the order is not curated; it follows the arrows of the diagram):
1. (Genetic predisposition, Environmental factors) leads to Barrier dysfunction
2. Barrier dysfunction <-> Skin microbiota
3. Itch is converted to Scratch
4. Scratch is converted to Barrier dysfunction
5. (TSLP, IL25, IL33) is converted to Th2 cell; ILC2; Tfh2 cell
6. Th2 cell; ILC2; Tfh2 cell is converted to (IL4, IL13)
7. Th2 cell; ILC2; Tfh2 cell is converted to IL5
8. (IL4, IL13) is converted to Skin microbiota (S. aureus, S. epidermidis, Allergen)
9. (IL4, IL13) inhibits (DEFB103A, DEFB103B)
10. (IL4, IL13) is converted to IL1RL1 (IL33R)
11. Skin microbiota (S. aureus, S. epidermidis, Allergen) is converted to cell
12. cell is converted to Th2 cell; ILC2; Tfh2 cell
13. IL5 is converted to cell
14. cell is converted to cell
15. cell is converted to IGHE
16. IGHE binds FCER1A:FCER1G:2xMS4A2 complex
17. Nemolizumab inhibits IL31RA:OSMR complex
18. Tralokinumab inhibits IL13
19. Delgocitinib inhibits JAK1
20. Delgocitinib inhibits JAK3
21. Dupilumab inhibits IL4R
22. (Upadacitinib, Abrocitinib, Baricitinib, Ruxolitinib) inhibits JAK1
23. (JAK3, IL2RG, IL4R, JAK1, STAT6, IL13RA1, TYK2, STAT3, Delgocitinib, Dupilumab, Upadacitinib, Abrocitinib, Baricitinib, Ruxolitinib) -- (JAK3, IL2RG, IL4R, JAK1, STAT6, IL13RA1, TYK2, STAT3, Delgocitinib, Dupilumab, Upadacitinib, Abrocitinib, Baricitinib, Ruxolitinib)

Also drawn, without a connecting line: CRLF2

Gene products (25): JAK3, IL2RG, IL4R, JAK1, STAT6, TSLP, IL25, IL33, IL4, IL13, IL5, IGHE, IL13RA1, TYK2, STAT3, IL33R, CRLF2, ITCH, FCER1A, FCER1G, MS4A2, DEFB103A, DEFB103B, IL31RA, OSMR

Small molecules: Delgocitinib (DrugBank DB16133), Dupilumab (DrugBank DB12159), Upadacitinib (DrugBank DB15091), Abrocitinib (DrugBank DB14973), Baricitinib (DrugBank DB11817), Ruxolitinib (DrugBank DB08877), Tralokinumab (DrugBank DB12169), Nemolizumab (DrugBank DB15252), Allergen (CHEBI:50904)

Diagram labels: Inflammatory dendritic epidermal cell (IDEC); Langerhans cell (LC); Sensory neuron; Eosinophil; B cell; Keratinocyte; Type II receptor; Type I receptor; Mast cell; Basophil
Notes on components:
- IL2RG: "CD132" in source
- IL4R: "IL4RA" in source
- IGHE: "IgE" in source
- IL4R: "IL4RA" originally
- IL1RL1 (IL33R): "IL33R" in source
- CRLF2: "TSLPR" originally
- FCER1A: "FCER1" in source
- FCER1G: "FCER1" in source
- MS4A2: "FCER1" in source
- DEFB103A: "AMPs (e.g., human β-defensin 3) are decreased in keratinocytes in response to IL-4 and IL-13."
- DEFB103B: "AMPs (e.g., human β-defensin 3) are decreased in keratinocytes in response to IL-4 and IL-13."
References:
- Song A et al. (2022) Immunopathology and Immunotherapy of Inflammatory Skin Diseases. Immune Netw. PMID 35291649